Organism: Rattus norvegicus
Source: CORUM 5.0

Subunits:
1. Dnm1
2. Src
3. Syn1

Complex: Src-dynamin-synapsin complex